Ortholog: Rho GTPase-activating protein 1/2/3/4/5
KEGG ortholog K28947
Symbol: ROPGAP1S

[Functional classification]
KEGG Orthology (KO) > Brite Hierarchies > Protein families: genetic information processing > Membrane trafficking
Membrane trafficking > Others > Rho GTPase associated proteins > Rho GTPase-activating proteins

[Genes in model organisms]
Arabidopsis thaliana (thale cress): AT1G08340, ROPGAP3, AT3G11490, AT4G03100, AT5G22400
Oryza sativa japonica (Japanese rice): 4330316, 4336743, 4342995, 4349806, 4351541, 4352405

[Cross-references]
GO: 0005096

[References]
Huesmann C et al. ROPGAPs of Arabidopsis limit susceptibility to powdery mildew. Plant Signal Behav 6:1691-4 (2011) PMID:22067988
Feiguelman G et al. ROP GTPases Structure-Function and Signaling Pathways. Plant Physiol 176:57-79 (2018) PMID:29150557
Oda Y and Fukuda H. Initiation of cell wall pattern by a Rho- and microtubule-driven symmetry breaking. Science 337:1333-6 (2012) PMID:22984069
